Pyruvate Metabolism in Komagataella pastoris
Subsystem of Torres2019 - Contextualized P. pastoris GSMM under glucose growth and various oxygenation levels (BioModels MODEL1910040001), a genome-scale metabolic model of Komagataella pastoris. It holds 23 reactions and 26 genes.

1. acetyl-CoA synthetase (ACSp), EC 6.2.1.1
   CoA + ATP + Acetate → Acetyl-CoA + Diphosphate + AMP  (peroxisome)
   Genes: COBRAProtein117

2. aldehyde dehydrogenase (acetylaldehyde, NADP), mitochondrial (ALDD2ym), EC 1.2.1.4
   H2O + NADP + Acetaldehyde → 2 H+ + NADPH + Acetate  (mitochondria)
   Genes: COBRAProtein133 or COBRAProtein134 or COBRAProtein135 or COBRAProtein136

3. acetyl-CoA synthetase (ACSm), EC 6.2.1.1
   ATP + CoA + Acetate → Diphosphate + AMP + Acetyl-CoA  (mitochondria)
   Genes: COBRAProtein117

4. acetyl-CoA hydrolase, mitochondrial (irreversible) (ACOAHim), EC 3.1.2.1
   H2O + Acetyl-CoA → H+ + CoA + Acetate  (mitochondria)
   Genes: COBRAProtein275

5. homocitrate synthase (HCITSm), EC 2.3.3.14
   H2O + Acetyl-CoA + 2-Oxoglutarate → H+ + CoA + Homocitrate  (mitochondria)
   Genes: COBRAProtein815 or COBRAProtein201

6. homocitrate synthase (HCITSn), EC 4.1.3.21
   H2O + 2-Oxoglutarate + Acetyl-CoA → H+ + CoA + Homocitrate  (nucleus)
   Genes: COBRAProtein201

7. acetyl-CoA C-acetyltransferase, mitochondrial (ACACT1x), EC 2.3.1.9
   CoA + Acetoacetyl-CoA → 2 Acetyl-CoA  (peroxisome)

8. malic enzyme (NAD) (ME1), EC 1.1.1.38
   NAD+ + L-Malate → CO2 + NADH + Pyruvate  (cytosol)
   Genes: COBRAProtein221

9. pyruvate decarboxylase (acetoin-forming) (PYRDC2)
   H+ + Pyruvate + Acetaldehyde → CO2 + (R)-Acetoin  (cytosol)
   Genes: COBRAProtein213

10. pyruvate decarboxylase (PYRDC), EC 4.1.1.1
   H+ + Pyruvate → CO2 + Acetaldehyde  (cytosol)
   Genes: COBRAProtein213 or COBRAProtein917

11. aldehyde dehydrogenase (acetaldehyde, NADP) (ALDD2y), EC 1.2.1.4
   H2O + NADP + Acetaldehyde → 2 H+ + NADPH + Acetate  (cytosol)
   Genes: COBRAProtein133 or COBRAProtein134 or COBRAProtein135 or COBRAProtein136

12. acetyl-CoA synthetase (ACS), EC 6.2.1.1
   ATP + CoA + Acetate → Diphosphate + AMP + Acetyl-CoA  (cytosol)
   Genes: COBRAProtein650 or COBRAProtein117

13. acetyl-CoA hydrolase (ACOAH), EC 3.1.2.1
   H2O + Acetyl-CoA → H+ + CoA + Acetate  (cytosol)
   Genes: COBRAProtein275

14. aldehyde dehydrogenase (acetaldehyde, NAD) (ALDD2x), EC 1.2.1.3
   H2O + NAD+ + Acetaldehyde → 2 H+ + NADH + Acetate  (cytosol)
   Genes: COBRAProtein340

15. L-Lactate dehydrogenase, mitochondrial (L_LACDm), EC 1.1.2.3
   2 Ferricytochrome c + L-Lactate → 2 H+ + Pyruvate + 2 Ferrocytochrome C  (mitochondria)
   Genes: COBRAProtein568 or COBRAProtein569

16. pyruvate dehydrogenase (lipoamide) (PDHa1), EC 1.2.4.1
   H+ + Thiamine diphosphate + Pyruvate → CO2 + 2-(alpha-Hydroxyethyl)thiamine diphosphate  (mitochondria)
   Genes: COBRAProtein475 and COBRAProtein476 and COBRAProtein478 and COBRAProtein479 and COBRAProtein477

17. pyruvate dehydrogenase (lipoamide) (PDHa2), EC 1.2.4.1
   2-(alpha-Hydroxyethyl)thiamine diphosphate + Lipoamide → H+ + Thiamine diphosphate + [Dihydrolipoyllysine-residue acetyltransferase] S-acetyldihydrolipoyllysine  (mitochondria)
   Genes: COBRAProtein475 and COBRAProtein476 and COBRAProtein478 and COBRAProtein479 and COBRAProtein477

18. pyruvate dehydrogenase (dihydrolipoamide) reversible (PDHbrm), EC 2.3.1.12
   H+ + CoA + [Dihydrolipoyllysine-residue acetyltransferase] S-acetyldihydrolipoyllysine → Acetyl-CoA + Dihydrolipoamide  (mitochondria)
   Genes: COBRAProtein475 and COBRAProtein476 and COBRAProtein478 and COBRAProtein479 and COBRAProtein477

19. alcohol dehydrogenase (ethanol) (ALCD2x), EC 1.1.1.1
   NAD+ + Ethanol → H+ + NADH + Acetaldehyde  (cytosol)
   Genes: COBRAProtein666 or COBRAProtein665 or COBRAProtein292

20. aldehyde dehydrogenase (acetylaldehyde, NAD), mitochondrial (ALDD2xm), EC 1.2.1.3
   H2O + NAD+ + Acetaldehyde → 2 H+ + NADH + Acetate  (mitochondria)
   Genes: COBRAProtein133 or COBRAProtein134 or COBRAProtein135 or COBRAProtein136

21. D-lactate dehydrogenase, mitochondrial (D_LACDm), EC 1.1.2.3
   2 Ferricytochrome c + D-Lactate → 2 H+ + Pyruvate + 2 Ferrocytochrome C  (mitochondria)
   Genes: COBRAProtein568 or COBRAProtein569 or COBRAProtein95

22. L-Lactate dehydrogenase, cytosolic/mitochondrial (L_LACD2cm), EC 1.1.2.3
   2 Ferricytochrome c [mitochondria] + L-Lactate [cytosol] → 2 H+ [cytosol] + 2 Ferrocytochrome C [mitochondria] + Pyruvate [cytosol]
   Genes: COBRAProtein95 or COBRAProtein990

23. alcohol dehydrogenase, reverse rxn (acetaldehyde -> ethanol), mitochondrial (ALCD2irm), EC 1.1.1.1
   H+ + NADH + Acetaldehyde → NAD+ + Ethanol  (mitochondria)
   Genes: COBRAProtein290

Genes: COBRAProtein117, COBRAProtein133, COBRAProtein134, COBRAProtein135, COBRAProtein136, COBRAProtein201, COBRAProtein275, COBRAProtein213, COBRAProtein340, COBRAProtein221, COBRAProtein475, COBRAProtein476, COBRAProtein478, COBRAProtein479, COBRAProtein477, COBRAProtein568, COBRAProtein569, COBRAProtein650, COBRAProtein666, COBRAProtein665, COBRAProtein292, COBRAProtein95, COBRAProtein815, COBRAProtein917, COBRAProtein990, COBRAProtein290